Pathway: terpenoid biosynthesis
Organism: Nicotiana attenuata (Coyote tobacco)

Class: Secondary metabolite biosynthesis

Member: 5-epi-aristolochene synthase 1, gene EAS, UniProt Q84LF1, EC 4.2.3.61
  (2E,6E)-farnesyl diphosphate = (+)-5-epi-aristolochene + diphosphate [RHEA:28635] PMID:12009313
  Cofactors: Mg(2+)
  Location: Cytoplasm
  Function: Catalyzes the cyclization of trans,trans-farnesyl diphosphate (FPP) to the bicyclic intermediate 5-epi-aristolochene, initial step in the conversion of FPP to the sesquiterpenoid antifungal phytoalexin capsidiol. Produces germacrene A as an enzyme-bound intermediate that is not released by the enzyme, but is further cyclized to produce the bicyclic 5-epi-aristolochene.
Member: 5-epi-aristolochene synthase 2, UniProt Q84LF0, EC 4.2.3.61
  (2E,6E)-farnesyl diphosphate = (+)-5-epi-aristolochene + diphosphate [RHEA:28635] PMID:12009313
  Cofactors: Mg(2+)
  Location: Cytoplasm
Member: 5-epi-aristolochene synthase 3, UniProt Q84LF2, EC 4.2.3.61
  (2E,6E)-farnesyl diphosphate = (+)-5-epi-aristolochene + diphosphate [RHEA:28635] PMID:12009313
  Cofactors: Mg(2+)
  Location: Cytoplasm
  Function: Catalyzes the cyclization of trans,trans-farnesyl diphosphate (FPP) to the bicyclic intermediate 5-epi-aristolochene, initial step in the conversion of FPP to the sesquiterpenoid antifungal phytoalexin capsidiol. Produces germacrene A as an enzyme-bound intermediate that is not released by the enzyme, but is further cyclized to produce the bicyclic 5-epi-aristolochene.
Member: Probable 5-epi-aristolochene synthase 4, UniProt Q84LG0, EC 4.2.3.61
  (2E,6E)-farnesyl diphosphate = (+)-5-epi-aristolochene + diphosphate [RHEA:28635]
  Cofactors: Mg(2+)
  Location: Cytoplasm
  Function: Catalyzes the cyclization of trans,trans-farnesyl diphosphate (FPP) to the bicyclic intermediate 5-epi-aristolochene, initial step in the conversion of FPP to the sesquiterpenoid antifungal phytoalexin capsidiol. Produces germacrene A as an enzyme-bound intermediate that is not released by the enzyme, but is further cyclized to produce the bicyclic 5-epi-aristolochene (By similarity).
